SLC10A1-SLC10A4 complex
Homo sapiens, CORUM

Heteromerization with SLC10A4 decreased SLC10A1-mediated bile salt uptake.

Functions: bile acid:sodium symporter activity; bile acid and bile salt transport; bile acid signaling pathway; regulation of bile acid secretion
Cell line: U2OS cells
Purification: coimmunoprecipitation; colocalization
Reference: PMID 22029531

Subunits (2):
- SLC10A1 (solute carrier family 10 member 1): Hepatic sodium/bile acid cotransporter
- SLC10A4 (solute carrier family 10 member 4): Sodium/bile acid cotransporter 4
